FKBP3: pathway-derived functional interactions
Reactome functional interaction network. Organism: Homo sapiens.

- FKBP3 is functionally linked, without direction, to [same complex, shared input] HDAC1, HDAC2.